Histamine receptors
Organism: Homo sapiens
Source: GPCRdb, subfamily

Members (4):
1. HRH1, HRH2, HRH3, HRH4